vinyltributylstannane
Homo sapiens, Comparative Toxicogenomics Database, MeSH C099734

Vinyltributylstannane results in increased expression of mRNA:
- CGB3, CYP19A1 (PMID 15941851)

Vinyltributylstannane results in increased secretion of protein:
- CGB3 (PMID 15941851)
